MNXR196995: reaction in the MetaNetX namespace

Reaction: diphosphate (MNXM11) + shinorine (MNXM1368602) + AMP (MNXM728294) = mycosporine glycine (MNXM163851) + ATP (MNXM3) + L-serine (MNXM737787)
Mass and charge balanced.
EC numbers: 6.3.2

The same reaction in each source database:
- MetaCyc RXN-17371: mycosporine glycine + L-serine + ATP = shinorine + AMP + diphosphate + 2 H+
